MNXR196168: (2E,6E)-farnesyl-diphosphate diphosphate-lyase [(E)-beta-farnesene-forming]

Reaction: diphosphate (MNXM11) + (E)-beta-farnesene (MNXM735671) = (2E,6E)-farnesyl diphosphate (MNXM1363833)
Mass and charge balanced.
Compounds:
- diphosphate (MNXM11; chebi:33019), HO7P2, charge -3, SMILES [H]OP(=O)([O-])OP(=O)([O-])[O-]
- (E)-beta-farnesene (MNXM735671; chebi:10418), C15H24, charge 0, SMILES C=CC(=C)CC/C=C(\C)CCC=C(C)C
- (2E,6E)-farnesyl diphosphate (MNXM1363833; chebi:175763), C15H25O7P2, charge -3, SMILES CC(C)=CCC/C(C)=C/CC/C(C)=C/COP(=O)([O-])OP(=O)([O-])[O-]
EC numbers: 4.2.3.47 (beta-farnesene synthase)

The same reaction in each source database:
- KEGG R08695 ((2E,6E)-farnesyl-diphosphate diphosphate-lyase [(E)-beta-farnesene-forming]; trans,trans-farnesyl-diphosphate diphosphate-lyase (beta-farnesene-forming)): trans,trans-Farnesyl diphosphate <=> C09666 + Diphosphate
- MetaCyc RXN-8422: (2E,6E)-farnesyl diphosphate => (E)-beta-farnesene + diphosphate
- Rhea 27425: (2E,6E)-farnesyl diphosphate = (E)-beta-farnesene + diphosphate
- ModelSEED rxn14215 ((2E,6E)-farnesyl-diphosphate diphosphate-lyase [(E)-beta-farnesene-forming]; (2E,6E)-farnesyl-diphosphate diphosphate-lyase(beta-farnesene-forming); R08695; TPS10; beta-farnesene synthase; farnesene synthase; terpene synthase 10; terpene synthase 10-B73; trans,trans-farnesyl-diphosphate diphosphate-lyase (beta-farnesene-forming); trans,trans-farnesyl-diphosphate diphosphate-lyase(beta-farnesene-forming)): Farnesyldiphosphate = PPi + H+ + beta-Farnesene
